Reaction: 7-carboxy-3-hydroxyheptanoyl-coa + NAD(+) = 7-carboxy-3-oxoheptanoyl-coa + NADH
Not balanced or not checked.
Compounds:
- 7-carboxy-3-hydroxyheptanoyl-coa (MNXM10413; seedM:cpd16650)
- NAD(+) (MNXM8; chebi:57540), C21H26N7O14P2, charge -1, SMILES NC(=O)C1=CC=C[N+]([C@@H]2O[C@H](COP(=O)([O-])OP(=O)([O-])OC[C@H]3O[C@@H](N4C=NC5=C4N=CN=C5N)[C@H](O)[C@@H]3O)[C@@H](O)[C@H]2O)=C1
- 7-carboxy-3-oxoheptanoyl-coa (MNXM10414; seedM:cpd16651)
- NADH (MNXM10; chebi:57945), C21H27N7O14P2, charge -2, SMILES NC(=O)C1=CN([C@@H]2O[C@H](COP(=O)([O-])OP(=O)([O-])OC[C@H]3O[C@@H](N4C=NC5=C4N=CN=C5N)[C@H](O)[C@@H]3O)[C@@H](O)[C@H]2O)C=CC1

The same reaction in each source database:
- ModelSEED: NAD + H+ + 7-carboxy-3-hydroxyheptanoyl-coa = NADH + 7-carboxy-3-oxoheptanoyl-coa

Names: dicarboxylate hydroxyacyl-coa dehydrogenase (c8:0); C8:0-CARBOXY3HYDROXYCOA-DEHYDROGENASE-RXN

Source identifiers: ModelSEED rxn12259
MetaNetX MNXR136846
